Pathway figure: PD-L1 degradation pathway and immunotherapy for cancer
Paper: PD-L1 degradation pathway and immunotherapy for cancer. Qian Gou, et al. Cell Death Dis. 2020 Nov;11(11):955. PMC7648632, F1
Candidate Homo sapiens genes, from OCR of the figure and alias matching: SPOP, CDK6, CDK4, CDH1, CTNNB1, TCF4, GSK3B, EGFR, ATM, CMTM6, CMTM4

Caption: PD-L1 undergoes ubiquitination and degradation by E3 ubiquitin ligases, including STUB1, Cullin3SPOP, and β-TrCP, which is abolished by CMTM4/6, CSN5, and STT3. Although glycosylation of PD-L1 increases its protein stability, the AMPK agonist or EGFR inhibitor reverses this process and induces PD-L1 proteasome-dependent degradation. Moreover, in response to extracellular stimuli, PD-L1 protein triggers ubiquitination and degradation by multiple pathways.
